Glycerol degradation via glycerol kinase pathway in Alkaliphilus oremlandii (strain OhILAs) (Clostridium oremlandii (strain OhILAs))

Class: Polyol metabolism

Sub-pathway: sn-glycerol 3-phosphate from glycerol
Step 1 of 1: Glycerol kinase, gene glpK (Clos_1002), UniProt A8MG11, EC 2.7.1.30
  glycerol + ATP = sn-glycerol 3-phosphate + ADP + H(+) [RHEA:21644]
  Regulation: Activated by phosphorylation and inhibited by fructose 1,6-bisphosphate (FBP).
  Evidence for the pathway: by sequence model
